MNXR123545: trans-delta2-cis-cis-delta7-19-C38:3-[acyl-carrier protein] reductase

Reaction: NADH + O-[S-(2E,7Z,19Z-octatriacontatrienoylpantetheine)-4'-phosphoryl]-L-serine residue + H(+) = O-[S-(7Z,19Z-octatriacontadienoylpantetheine)-4'-phosphoryl]-L-serine residue + NAD(+)
Mass and charge balanced.
Compounds:
- NADH (MNXM10; chebi:57945), C21H27N7O14P2, charge -2, SMILES NC(=O)C1=CN([C@@H]2O[C@H](COP(=O)([O-])OP(=O)([O-])OC[C@H]3O[C@@H](N4C=NC5=C4N=CN=C5N)[C@H](O)[C@@H]3O)[C@@H](O)[C@H]2O)C=CC1
- O-[S-(2E,7Z,19Z-octatriacontatrienoylpantetheine)-4'-phosphoryl]-L-serine residue (MNXM13118; chebi:87884), C52H93N3O9PS*2, charge -1, SMILES [*]N[C@@H](COP(=O)([O-])OCC(C)(C)[C@@H](O)C(=O)NCCC(=O)NCCSC(=O)/C=C/CCC/C=C\CCCCCCCCCC/C=C\CCCCCCCCCCCCCCCCCC)C([*])=O
- H(+) (MNXM1; mnx:PROTON), H, charge 1, SMILES [H+]
- O-[S-(7Z,19Z-octatriacontadienoylpantetheine)-4'-phosphoryl]-L-serine residue (MNXM11054; chebi:87885), C52H95N3O9PS*2, charge -1, SMILES [*]N[C@@H](COP(=O)([O-])OCC(C)(C)[C@@H](O)C(=O)NCCC(=O)NCCSC(=O)CCCCC/C=C\CCCCCCCCCC/C=C\CCCCCCCCCCCCCCCCCC)C([*])=O
- NAD(+) (MNXM8; chebi:57540), C21H26N7O14P2, charge -1, SMILES NC(=O)C1=CC=C[N+]([C@@H]2O[C@H](COP(=O)([O-])OP(=O)([O-])OC[C@H]3O[C@@H](N4C=NC5=C4N=CN=C5N)[C@H](O)[C@@H]3O)[C@@H](O)[C@H]2O)=C1
EC numbers: 1.3.1.10 (enoyl-[acyl-carrier-protein] reductase (NADPH, Si-specific)); 1.3.1.118 (meromycolic acid enoyl-[acyl-carrier-protein] reductase)

The same reaction in each source database:
- MetaCyc RXN1G-339 (trans-delta2-cis-cis-delta7-19-C38:3-[acyl-carrier protein] reductase): a cis,cis-delta7,19-C38:2-[acp] + NAD+ <= a trans-delta2-cis-cis-delta7-19-C38:3-[acp] + NADH + H+
- ModelSEED rxn26629 (trans-delta2-cis-cis-delta7-19-C38:3-[acyl-carrier protein] reductase (NADPH, B-specific); RXN1G-339.c; trans-delta2-cis-cis-delta7-19-C38:3-[acyl-carrier protein] reductase): NADH + H+ + a trans-delta2-cis-cis-delta7-19-C38:3-[acp] = NAD + a cis,cis-delta7,19-C38:2-[acp]
- ModelSEED rxn38611 (trans-delta2-cis-cis-delta7-19-C38:3-[acyl-carrier protein] reductase (NADPH, B-specific); RXN1G-339.d; trans-delta2-cis-cis-delta7-19-C38:3-[acyl-carrier protein] reductase): NADH + H+ + a trans-delta2-cis-cis-delta7-19-C38:3-[acp] = NAD + a cis,cis-delta7,19-C38:2-[acp]
